Biosynthesis of lovastatin The lovastatin biosynthetic pathway starts from acetate units linked to each other in head- to-tail fashion to form two polyketide chains
Microbial Production and Biomedical Applications of Lovastatin. A. Seenivasan, et al. Indian J Pharm Sci. 2008 Nov-Dec;70(6):701-709. PMC3040861, F3

Biosynthesis of lovastatin The lovastatin biosynthetic pathway starts from acetate units linked to each other in head- to-tail fashion to form two polyketide chains. Monacolin L is first produced from acetate and methionine and then hydroxylated to monacolin J by a monooxygenase. Monacolin J is further converted to monacolin X by an esterification reaction, followed by transformation into the end-product lovastatin.
